Organism: Homo sapiens
Source: UbiBrowser, known E3 ligase substrates

Substrates (1):
- YAP1 (Yes1 associated transcriptional regulator): PMID 31884247

E3 family: Other
E3 ubiquitin ligase: SHARPIN (SHANK associated RH domain interactor)
